Compound: Neuromedin B
KEGG compound C15865
Also called: NMB

Properties:
Sequence: Gly Asn Leu Trp Ala Thr Gly His Phe Met-NH2
Type: Peptide
Organism: Homo sapiens

Classification:
Bioactive peptides > Neuropeptides > Feeding-related peptide

Cross-references:
CAS: 87096-84-2
PubChem: 47205185
NIKKAJI: J391.791F
